helenalin
Homo sapiens, Comparative Toxicogenomics Database, MeSH C001329

Helenalin results in decreased activity of protein:
- CYP2A13, CYP3A4, CYP3A5 (PMID 34989853)
- RELA (PMID 15930313)

Helenalin results in increased expression of protein:
- ATF4, DDIT3, DDIT4 (PMID 23123298)

Interactions in context:
- helenalin inhibits the reaction [CD 437 results in increased activity of CASP3 protein] (PMID 16024638)
- helenalin inhibits the reaction [CD 437 results in increased activity of CASP8 protein] (PMID 16024638)
- helenalin inhibits the reaction [[Poly I-C co-treated with IL4 protein] results in increased expression of CCL5 mRNA] (PMID 23688403)
- helenalin inhibits the reaction [Drugs, Chinese Herbal results in increased expression of CD40 protein] (PMID 15894585)
- helenalin inhibits the reaction [Polysaccharides results in increased expression of CD40 protein] (PMID 15894585)
- helenalin inhibits the reaction [Drugs, Chinese Herbal results in increased expression of CD80 protein] (PMID 15894585)
- helenalin inhibits the reaction [Polysaccharides results in increased expression of CD80 protein] (PMID 15894585)
- helenalin inhibits the reaction [Drugs, Chinese Herbal results in increased expression of CD83 protein] (PMID 15894585)
- helenalin inhibits the reaction [Polysaccharides results in increased expression of CD83 protein] (PMID 15894585)
- helenalin inhibits the reaction [Drugs, Chinese Herbal results in increased expression of CD86 protein] (PMID 15894585)
- helenalin inhibits the reaction [Polysaccharides results in increased expression of CD86 protein] (PMID 15894585)
- helenalin inhibits the reaction [[Poly I-C co-treated with IL4 protein] results in increased expression of CXCL8 mRNA] (PMID 23688403)
- CYP2A13 protein results in increased oxidation of helenalin (PMID 34989853)
- CYP2B6 protein results in increased oxidation of helenalin (PMID 34989853)
- CYP3A4 protein results in increased oxidation of helenalin (PMID 34989853)
- CYP3A5 protein results in increased oxidation of helenalin (PMID 34989853)
- CYP3A7 protein results in increased oxidation of helenalin (PMID 34989853)
- helenalin inhibits the reaction [Drugs, Chinese Herbal results in increased expression of ICAM1 protein] (PMID 15894585)
- helenalin inhibits the reaction [Polysaccharides results in increased expression of ICAM1 protein] (PMID 15894585)
- helenalin inhibits the reaction [Drugs, Chinese Herbal results in increased secretion of IL10 protein] (PMID 15894585)
- helenalin inhibits the reaction [Polysaccharides results in increased secretion of IL10 protein] (PMID 15894585)
- helenalin inhibits the reaction [Drugs, Chinese Herbal results in increased secretion of [IL12A protein binds to IL12B protein]] (PMID 15894585)
- helenalin inhibits the reaction [Polysaccharides results in increased secretion of [IL12A protein binds to IL12B protein]] (PMID 15894585)
- helenalin inhibits the reaction [Drugs, Chinese Herbal results in increased secretion of IL12B protein] (PMID 15894585)
- helenalin inhibits the reaction [Polysaccharides results in increased secretion of IL12B protein] (PMID 15894585)
- helenalin inhibits the reaction [[Poly I-C co-treated with IL4 protein] results in increased expression of TSLP mRNA] (PMID 23688403)
- helenalin inhibits the reaction [[Poly I-C co-treated with IL4 protein] results in increased expression of TSLP protein] (PMID 23688403)
- helenalin inhibits the reaction [Lipopolysaccharides results in increased secretion of IL6 protein] (PMID 17532054)
- helenalin inhibits the reaction [CD 437 results in decreased expression of NFKBIA protein] (PMID 16024638)
- helenalin inhibits the reaction [Particulate Matter results in increased expression of PTGS2 mRNA] (PMID 28495310)
- helenalin inhibits the reaction [Particulate Matter results in increased expression of PTGS2 protein] (PMID 28495310)
- helenalin inhibits the reaction [Acetylmuramyl-Alanyl-Isoglutamine results in increased activity of RELA protein] (PMID 18413660)
- helenalin inhibits the reaction [CD 437 results in increased localization of RELA protein] (PMID 16024638)
- helenalin inhibits the reaction [Particulate Matter results in increased phosphorylation of RELA protein] (PMID 28495310)
- helenalin inhibits the reaction [N-(2-mercaptoethyl)-1,3-diaminopropane results in increased expression of SOD2 protein] (PMID 16540396)
- helenalin inhibits the reaction [CD 437 results in increased expression of TNFRSF10A protein] (PMID 16024638)

Effects on cell and tissue processes:
- helenalin inhibits the reaction [[Poly I-C co-treated with IL4 protein] results in increased positive regulation of NF-kappaB transcription factor activity], in Foreskin, Keratinocytes, Cells, Cultured (PMID 23688403)
- helenalin inhibits the reaction [Particulate Matter results in increased positive regulation of prostaglandin biosynthetic process], in Synovial Membrane, Fibroblasts, Cells, Cultured (PMID 28495310)
- helenalin inhibits the reaction [[Particulate Matter results in increased positive regulation of prostaglandin biosynthetic process] which results in increased chemical synthesis of Dinoprostone], in Synovial Membrane, Fibroblasts, Cells, Cultured (PMID 28495310)
- helenalin results in increased response to xenobiotic stimulus, in Microsomes, Liver (PMID 34989853)
- [helenalin results in increased response to xenobiotic stimulus] which results in increased abundance of helenalin metabolite, in Microsomes, Liver (PMID 34989853)
